Pathway figure: A working model depicting the relationship between proline and polyamine in wild type, PvP5CS OE and RNAi transgenic plants under control and salt stress conditions
Paper: Proline Biosynthesis Enzyme Genes Confer Salt Tolerance to Switchgrass (Panicum virgatum L.) in Cooperation With Polyamines Metabolism. Cong Guan, et al. Front Plant Sci. 2020;11:46. PMC7033549, F9
Possible Homo sapiens genes, matched automatically to the figure's text: PSC, PRODH, OAT

Caption: Schematic illustration of a working model depicting the relationship between proline and polyamine in wild type, PvP5CS OE and RNAi transgenic plants under control and salt stress conditions. In summary, proline metabolism is in cooperation with polyamines metabolism in switchgrass. If switchgrass has enough proline to confer salt stress, ornithine could be as substrate involved in PAs biosynthesis. However, under less proline accumulation to improve the salt tolerance of switchgrass, ornithine will be used as a precursor entering the pathway of proline synthesis. Altogether, proline and polyamine metabolism cooperated to improve salt tolerance in switchgrass.
